Candidate Homo sapiens genes, from OCR of the figure and alias matching: APC, CD80, CD86, CD28, CD40

Caption: Illustration of aptamer involvement in cancer immunotherapy. (A) Two most crucial (most known) immune checkpoints. (B) Antagonistic aptamers, selected against either receptor or ligand, inhibit their interaction. Therefore, the downstream pathway is not triggered. Agonistic aptamers dimerize receptor dimers that result in switching on respective signaling. (C) Selected immune system receptors that have already been targeted by aptamers. (D) Whereas standard approaches use aptamers as targeting agents to deliver therapeutic cargo to cells, aptamer-engineered NK cells are directed by cell-membrane-embedded aptamers to lymphoma cells.
Paper: Aptamers as Modular Components of Therapeutic Nucleic Acid Nanotechnology. Martin Panigaj, et al. ACS Nano. ;13(11):12301-12321. PMC7382785, F4
Pathway figure: Illustration of aptamer involvement in cancer immunotherapy
